Tioconazole Drug Metabolism Action Pathway (PW145105)

Organism: Homo sapiens
Category: Drug Action

Compounds and other labels in the diagram:
Tioconazole